Pathway: 3-phenylpropanoate degradation
Organism: Escherichia coli (strain ATCC 8739 / DSM 1576 / NBRC 3972 / NCIMB 8545 / WDCM 00012 / Crooks)

Class: Aromatic compound metabolism

Member: 3-phenylpropionate-dihydrodiol/cinnamic acid-dihydrodiol dehydrogenase, gene hcaB (EcolC_1136), UniProt B1IVT6, EC 1.3.1.87
  3-(cis-5,6-dihydroxycyclohexa-1,3-dien-1-yl)propanoate + NAD(+) = 3-(2,3-dihydroxyphenyl)propanoate + NADH + H(+) [RHEA:25062]
  (2E)-3-(cis-5,6-dihydroxycyclohexa-1,3-dien-1-yl)prop-2-enoate + NAD(+) = (2E)-3-(2,3-dihydroxyphenyl)prop-2-enoate + NADH + H(+) [RHEA:25066]
  Function: Converts 3-phenylpropionate-dihydrodiol (PP-dihydrodiol) and cinnamic acid-dihydrodiol (CI-dihydrodiol) into 3-(2,3-dihydroxylphenyl)propanoic acid (DHPP) and 2,3-dihydroxicinnamic acid (DHCI), respectively.
  Evidence for the pathway: by sequence model
Member: 3-phenylpropionate/cinnamic acid dioxygenase ferredoxin--NAD(+) reductase component, gene hcaD (EcolC_1135), UniProt B1IVT5, EC 1.18.1.3
  2 reduced [2Fe-2S]-[ferredoxin] + NAD(+) + H(+) = 2 oxidized [2Fe-2S]-[ferredoxin] + NADH [RHEA:16521]
  Cofactors: FAD
  Function: Part of the multicomponent 3-phenylpropionate dioxygenase, that converts 3-phenylpropionic acid (PP) and cinnamic acid (CI) into 3-phenylpropionate-dihydrodiol (PP-dihydrodiol) and cinnamic acid-dihydrodiol (CI-dihydrodiol), respectively.
  Evidence for the pathway: by sequence model
Member: 3-phenylpropionate/cinnamic acid dioxygenase subunit beta, gene hcaF (EcolC_1138), UniProt B1IVT8, EC 1.14.12.19
  3-phenylpropanoate + NADH + O2 + H(+) = 3-(cis-5,6-dihydroxycyclohexa-1,3-dien-1-yl)propanoate + NAD(+) [RHEA:20357]
  (E)-cinnamate + NADH + O2 + H(+) = (2E)-3-(cis-5,6-dihydroxycyclohexa-1,3-dien-1-yl)prop-2-enoate + NAD(+) [RHEA:25058]
  Function: Part of the multicomponent 3-phenylpropionate dioxygenase. Converts 3-phenylpropionic acid (PP) and cinnamic acid (CI) into 3-phenylpropionate-dihydrodiol (PP-dihydrodiol) and cinnamic acid-dihydrodiol (CI-dihydrodiol), respectively.
  Evidence for the pathway: by sequence model
Member: 4-hydroxy-2-oxovalerate aldolase, gene mhpE (EcolC_3273), UniProt B1J0S7, EC 4.1.3.39
  (S)-4-hydroxy-2-oxopentanoate = acetaldehyde + pyruvate [RHEA:22624]
  Evidence for the pathway: by sequence model
Member: Acetaldehyde dehydrogenase, gene mhpF (EcolC_3274), UniProt B1J0S8, EC 1.2.1.10
  acetaldehyde + NAD(+) + CoA = acetyl-CoA + NADH + H(+) [RHEA:23288]
  Evidence for the pathway: by sequence model
